(4S,8R)-2,13,16,20-tetrahydroxy-7,9-dioxapentacyclo[10.8.0.0(3,10).0(4,8).0(14,19)]icosa-1(12),2,5,10,13,16,19-heptaen-18-one + NADPH + H(+) = (4S,8R,16R)-2,13,16,20-tetrahydroxy-7,9-dioxapentacyclo[10.8.0.0(3,10).0(4,8).0(14,19)]icosa-1(12),2,5,10,13,19-hexaen-18-one + NADP(+)
Rhea reaction RHEA:64296

Left side:
- (4S,8R)-2,13,16,20-tetrahydroxy-7,9-dioxapentacyclo[10.8.0.0(3,10).0(4,8).0(14,19)]icosa-1(12),2,5,10,13,16,19-heptaen-18-one [(4S,8R)-2,13,16,20-tetrahydroxy-7,9-dioxapentacyclo[10.8.0.03,10.04,8.014,19]icosa-1(12),2,5,10,13,16,19-heptaen-18-one]: CHEBI:150859; formula C18H12O7, charge 0; SMILES O=C1C=C(O)Cc2c1c(O)c1c(O)c3c(cc1c2O)O[C@H]1OC=C[C@@H]31
- NADPH [NADPH(4−)]: CHEBI:57783; formula C21H26N7O17P3, charge -4; SMILES NC(=O)C1=CN([C@@H]2O[C@H](COP(=O)([O-])OP(=O)([O-])OC[C@H]3O[C@@H](n4cnc5c(N)ncnc54)[C@H](OP(=O)([O-])[O-])[C@@H]3O)[C@@H](O)[C@H]2O)C=CC1
- H(+) [hydron]: CHEBI:15378; formula H, charge 1; SMILES [H+]
Right side:
- (4S,8R,16R)-2,13,16,20-tetrahydroxy-7,9-dioxapentacyclo[10.8.0.0(3,10).0(4,8).0(14,19)]icosa-1(12),2,5,10,13,19-hexaen-18-one [(4S,8R,16R)-2,13,16,20-tetrahydroxy-7,9-dioxapentacyclo[10.8.0.03,10.04,8.014,19]icosa-1(12),2,5,10,13,19-hexaen-18-one]: CHEBI:150860; formula C18H14O7, charge 0; SMILES O=C1C[C@H](O)Cc2c1c(O)c1c(O)c3c(cc1c2O)O[C@H]1OC=C[C@@H]31
- NADP(+) [NADP(3−)]: CHEBI:58349; formula C21H25N7O17P3, charge -3; SMILES NC(=O)c1ccc[n+]([C@@H]2O[C@H](COP(=O)([O-])OP(=O)([O-])OC[C@H]3O[C@@H](n4cnc5c(N)ncnc54)[C@H](OP(=O)([O-])[O-])[C@@H]3O)[C@@H](O)[C@H]2O)c1
Reaction SMILES (left to right): [H][C@]12OC=C[C@@]1([H])C1=C(O)/C3=C(/C=C/1O2)C(/O)=C1/CC(O)=CC(=O)/C1=C\3O.NC(=O)C1=CN([C@@H]2O[C@H](COP(=O)([O-])OP(=O)([O-])OC[C@H]3O[C@@H](N4C=NC5=C4N=CN=C5N)[C@H](OP(=O)([O-])[O-])[C@@H]3O)[C@@H](O)[C@H]2O)C=CC1.[H+]>>[H][C@]12OC=C[C@@]1([H])C1=C(O)/C3=C(/C=C/1O2)C(/O)=C1/C[C@@H](O)CC(=O)/C1=C\3O.NC(=O)C1=CC=C[N+]([C@@H]2O[C@H](COP(=O)([O-])OP(=O)([O-])OC[C@H]3O[C@@H](N4C=NC5=C4N=CN=C5N)[C@H](OP(=O)([O-])[O-])[C@@H]3O)[C@@H](O)[C@H]2O)=C1
Status: approved, chemically balanced.

Enzymes curated in Swiss-Prot (2 proteins, 2 organisms):
- Aspergillus parasiticus (strain ATCC 56775 / NRRL 5862 / SRRC 143 / SU-1): aflM, Versicolorin reductase 1 (P50161; physiological direction left-to-right; experimental; PMID:26266881)
- Aspergillus nidulans (strain FGSC A4 / ATCC 38163 / CBS 112.46 / NRRL 194 / M139) (Emericella nidulans): stcU, Versicolorin reductase stcU (Q00791; physiological direction left-to-right; curator inference; PMID:8017929)

Literature: PMID:26266881
